MNXR161245: Phospholipid: diacylglycerol acyltransferase (16:1(9Z)/20:5(5Z,8Z,11Z,14Z,17Z)/22:6(4Z,7Z,10Z,13Z,16Z,19Z))

Reaction: 1,2-Diacyl-sn-glycerol(16:1(9Z)/20:5(5Z,8Z,11Z,14Z,17Z)) + Phosphatidylcholine(16:0/22:6(4Z,7Z,10Z,13Z,16Z,19Z)) = 1-16:0-2-lysophosphatidylcholine + Triacylglycerol (16:1(9Z)/20:5(5Z,8Z,11Z,14Z,17Z)/22:6(4Z,7Z,10Z,13Z,16Z,19Z))
Not balanced or not checked.
Compounds:
- 1,2-Diacyl-sn-glycerol(16:1(9Z)/20:5(5Z,8Z,11Z,14Z,17Z)) (MNXM1091529; biggM:12dgr1619Z205n3)
- Phosphatidylcholine(16:0/22:6(4Z,7Z,10Z,13Z,16Z,19Z)) (MNXM1093731; biggM:pc160226n3)
- 1-16:0-2-lysophosphatidylcholine (MNXM1091649; biggM:1agpc160)
- Triacylglycerol (16:1(9Z)/20:5(5Z,8Z,11Z,14Z,17Z)/22:6(4Z,7Z,10Z,13Z,16Z,19Z)) (MNXM1094211; biggM:tag1619Z205n3226n3)

The same reaction in each source database:
- BiGG PLDAGAT_HDE_EPA_DHA_PC_2_c (Phospholipid: diacylglycerol acyltransferase (16:1(9Z)/20:5(5Z,8Z,11Z,14Z,17Z)/22:6(4Z,7Z,10Z,13Z,16Z,19Z))): 1-16:0-2-lysophosphatidylcholine + Triacylglycerol (16:1(9Z)/20:5(5Z,8Z,11Z,14Z,17Z)/22:6(4Z,7Z,10Z,13Z,16Z,19Z)) = 1,2-Diacyl-sn-glycerol(16:1(9Z)/20:5(5Z,8Z,11Z,14Z,17Z)) + Phosphatidylcholine(16:0/22:6(4Z,7Z,10Z,13Z,16Z,19Z))
